One subsystem of OptFlux repository model iBT721, a genome-scale metabolic model of Lactiplantibacillus plantarum WCFS1: 4 reactions and 4 genes.

1. Hydroxymethylglutaryl CoA reductase, EC 1.1.1.34
   CoA + R Mevalonate + 2 NADP+ ⇌ 2 H + Hydroxymethylglutaryl CoA + 2 Nicotinamide adenine dinucleotide phosphate reduced  (cytosol)
   Genes: lp_0447

2. mevalonate kinase, EC 2.7.1.36
   ATP + R Mevalonate → R 5 Phosphomevalonate + ADP + H  (cytosol)
   Genes: lp_1735

3. phosphomevalonate kinase, EC 2.7.4.2
   R 5 Phosphomevalonate + ATP → R 5 Diphosphomevalonate + ADP  (cytosol)
   Genes: lp_1733

4. diphosphomevalonate decarboxylase, EC 4.1.1.33
   R 5 Diphosphomevalonate + ATP → ADP + CO2 + Isopentenyl diphosphate + Phosphate  (cytosol)
   Genes: lp_1734

Subsystem: Sterol Biosynthesis